4-hydroxyphenylacetate degradation in Salmonella heidelberg (strain SL476)

Class: Aromatic compound metabolism

Sub-pathway: pyruvate and succinate semialdehyde from 4-hydroxyphenylacetate
Step 7 of 7: 4-hydroxy-2-oxo-heptane-1,7-dioate aldolase, gene hpcH (SeHA_C1216), UniProt B4TEM9, EC 4.1.2.52
  4-hydroxy-2-oxoheptanedioate = succinate semialdehyde + pyruvate [RHEA:25788]
  Cofactors: a divalent metal cation
  Function: Catalyzes the reversible retro-aldol cleavage of 4-hydroxy-2-ketoheptane-1,7-dioate (HKHD) to pyruvate and succinic semialdehyde.
  Evidence for the pathway: by sequence model
